Biosynthesis of type II polyketide products in Corynebacterium striatum
Subsystem of iCstrKCNa01FB23 (BioModels MODEL2304270005), a genome-scale metabolic model of Corynebacterium striatum. It holds 1 reaction and 3 genes.

1. FMN reductase, EC 1.5.1.42
   FMN + H+ + NADH → Reduced FMN + NAD+  (cytosol)
   Genes: WP_086890375 or WP_086890484 or WP_086891297

Genes: WP_086890375, WP_086890484, WP_086891297